Compound: Hapalindole U
KEGG compound C21973

Properties:
Formula: C21H24N2
Exact mass: 304.1939
Mol weight: 304.4287

Reactions:
Hapalindole U + 2-Oxoglutarate + Oxygen + Cl- <=> Hapalindole G + Succinate + CO2 + H2O (R12165, EC 1.14.20.14)
Dimethylallyl diphosphate + Hapalindole U <=> Ambiguine H + Diphosphate (R13304, EC 2.5.1.159)
3-Geranyl-3-[(Z)-2-isocyanoethenyl]-1H-indole <=> Hapalindole U (R13314, EC 5.5.1.36)

Cross-references:
PubChem: 376219006
PDB-CCD: 8P6[PDBj]
